MNXR137924: cytochrome-bd reductase (ubiquinol: 2 protons)

Reaction: 2 PMF (MNXM01) [side 1] + ubiquinone-8 (MNXM1368798) [side 2] + cytochrome-bd-red (MNXM163788) [side 2] = 2 PMF (MNXM01) [side 2] + cytochrome-bd-ox (MNXM163787) [side 2] + ubiquinol-8 (MNXM191) [side 2]
Not balanced or not checked. Transport between compartments.
Compounds:
- PMF (MNXM01; mnx:PMF), H, charge 1, SMILES [H+]
- ubiquinone-8 (MNXM1368798; chebi:61683), C49H74O4, charge 0, SMILES COC1=C(OC)C(=O)C(C/C=C(\C)CC/C=C(\C)CC/C=C(\C)CC/C=C(\C)CC/C=C(\C)CC/C=C(\C)CC/C=C(\C)CCC=C(C)C)=C(C)C1=O
- cytochrome-bd-red (MNXM163788; seedM:cpd18076)
- cytochrome-bd-ox (MNXM163787; seedM:cpd18075)
- ubiquinol-8 (MNXM191; chebi:61682), C49H76O4, charge 0, SMILES COC1=C(O)C(C)=C(C/C=C(\C)CC/C=C(\C)CC/C=C(\C)CC/C=C(\C)CC/C=C(\C)CC/C=C(\C)CC/C=C(\C)CCC=C(C)C)C(O)=C1OC

The same reaction in each source database:
- ModelSEED rxn14418 (cytochrome-bd reductase (ubiquinol: 2 protons)): Ubiquinol-8 [inside] + cytochrome-bd-ox [inside] = 2 H+ [outside] + Ubiquinone-8 [inside] + cytochrome-bd-red [inside]
